Curated chemical-gene interactions, Comparative Toxicogenomics Database
Organism: Mus musculus

Interactions in context:
- [angelicae sinensis extract co-treated with the compound analog] results in increased expression of ALPL mRNA (PMID 38139216)
- [angelicae sinensis extract co-treated with the compound analog] results in increased expression of ALPL protein (PMID 38139216)
- Lipopolysaccharides inhibits the reaction [[angelicae sinensis extract co-treated with the compound analog] results in increased expression of ALPL mRNA] (PMID 38139216)
- Lipopolysaccharides inhibits the reaction [[angelicae sinensis extract co-treated with the compound analog] results in increased expression of ALPL protein] (PMID 38139216)
- [the compound results in increased abundance of Oils, Volatile] inhibits the reaction [[Ovalbumin co-treated with Particulate Matter] results in decreased expression of CDH1 protein] (PMID 35335934)
- [the compound results in increased abundance of Oils, Volatile] inhibits the reaction [[Ovalbumin co-treated with Particulate Matter] results in increased expression of CDH2 protein] (PMID 35335934)
- [the compound results in increased abundance of Oils, Volatile] inhibits the reaction [[Ovalbumin co-treated with Particulate Matter] results in increased expression of COL1A1 mRNA] (PMID 35335934)
- [the compound results in increased abundance of Oils, Volatile] inhibits the reaction [[Ovalbumin co-treated with Particulate Matter] results in increased expression of COL3A1 mRNA] (PMID 35335934)
- [the compound results in increased abundance of Oils, Volatile] inhibits the reaction [[Ovalbumin co-treated with Particulate Matter] results in increased expression of FN1 protein] (PMID 35335934)
- [the compound results in increased abundance of Oils, Volatile] inhibits the reaction [[Ovalbumin co-treated with Particulate Matter] results in increased expression of IL13 mRNA] (PMID 35335934)
- [the compound results in increased abundance of Oils, Volatile] inhibits the reaction [[Ovalbumin co-treated with Particulate Matter] results in increased expression of IL1B mRNA] (PMID 35335934)
- [the compound results in increased abundance of Oils, Volatile] inhibits the reaction [[Ovalbumin co-treated with Particulate Matter] results in increased expression of IL4 mRNA] (PMID 35335934)
- [the compound results in increased abundance of Oils, Volatile] inhibits the reaction [[Ovalbumin co-treated with Particulate Matter] results in increased expression of IL6 mRNA] (PMID 35335934)
- [the compound results in increased abundance of Oils, Volatile] inhibits the reaction [[Ovalbumin co-treated with Particulate Matter] results in increased expression of MMP2 mRNA] (PMID 35335934)
- [the compound results in increased abundance of Oils, Volatile] inhibits the reaction [[Ovalbumin co-treated with Particulate Matter] results in increased expression of MMP9 mRNA] (PMID 35335934)
- [the compound results in increased abundance of Oils, Volatile] inhibits the reaction [[Ovalbumin co-treated with Particulate Matter] results in increased expression of POSTN mRNA] (PMID 35335934)
- [angelicae sinensis extract co-treated with the compound analog] results in increased expression of RUNX2 mRNA (PMID 38139216)
- [angelicae sinensis extract co-treated with the compound analog] results in increased expression of RUNX2 protein (PMID 38139216)
- Lipopolysaccharides inhibits the reaction [[angelicae sinensis extract co-treated with the compound analog] results in increased expression of RUNX2 protein] (PMID 38139216)
- [the compound results in increased abundance of Oils, Volatile] inhibits the reaction [[Ovalbumin co-treated with Particulate Matter] results in increased expression of SNAI1 protein] (PMID 35335934)
- [the compound results in increased abundance of Oils, Volatile] inhibits the reaction [[Ovalbumin co-treated with Particulate Matter] results in increased expression of TGFB1 mRNA] (PMID 35335934)
- [the compound results in increased abundance of Oils, Volatile] inhibits the reaction [[Ovalbumin co-treated with Particulate Matter] results in increased expression of TNF mRNA] (PMID 35335934)
- [the compound results in increased abundance of Oils, Volatile] inhibits the reaction [[Ovalbumin co-treated with Particulate Matter] results in increased expression of VIM protein] (PMID 35335934)

Effects on cell and tissue processes:
- [the compound results in increased abundance of Oils, Volatile] inhibits the reaction [[Ovalbumin co-treated with Particulate Matter] results in increased collagen metabolic process], in Lung (PMID 35335934)
- [the compound results in increased abundance of Oils, Volatile] inhibits the reaction [[[Ovalbumin co-treated with Particulate Matter] results in increased leukocyte migration involved in inflammatory response] which results in increased eosinophil migration], in Lung, Eosinophils (PMID 35335934)
- [the compound results in increased abundance of Oils, Volatile] inhibits the reaction [[Ovalbumin co-treated with Particulate Matter] results in increased leukocyte migration involved in inflammatory response], in Lung (PMID 35335934)
- [the compound results in increased abundance of Oils, Volatile] inhibits the reaction [[[Ovalbumin co-treated with Particulate Matter] results in increased leukocyte migration involved in inflammatory response] which results in increased lymphocyte migration], in Lung, Lymphocytes (PMID 35335934)
- [the compound results in increased abundance of Oils, Volatile] inhibits the reaction [[[Ovalbumin co-treated with Particulate Matter] results in increased leukocyte migration involved in inflammatory response] which results in increased macrophage migration], in Lung, Macrophages (PMID 35335934)
- [the compound results in increased abundance of Oils, Volatile] inhibits the reaction [[Ovalbumin co-treated with Particulate Matter] results in increased lung goblet cell differentiation], in Lung, Epithelium, Goblet Cells (PMID 35335934)
- [the compound results in increased abundance of Oils, Volatile] inhibits the reaction [[Ovalbumin co-treated with Particulate Matter] results in increased lung goblet cell differentiation], in Trachea, Epithelium, Goblet Cells (PMID 35335934)

Compound: asarum oil (MeSH C044611)
